Regulated entity: STX8
Type: protein
Organism: Homo sapiens
Identifier: Q9UNK0
Protein name: Syntaxin-8

Curated causal relations that act on it:
1. HECTD3 (E3 ubiquitin-protein ligase HECTD3) destabilizes STX8 by polyubiquitination.
  Evidence (PMID 18821010; Homo sapiens, HEK-293 cell): Our co-immunoprecipitation experiments show that Syntaxin 8 directly interacts with HECTd3 and that the overexpression of HECTd3 promotes the ubiquitination of Syntaxin 8. Immunoprecipitates probed with the anti-ubiquitin (Santa Cruz) antibody could be recognized by the anti-ubiquin antibody (Fig. 3a), indicating that the shift of the His-syntaxin 8 protein bands were caused by polyubiquitin conjugations. Our data suggest that HECTd3 may function as an E3 ubiquitin-protein ligase to promote the ubiquitination and degradation of Syntaxin 8 through the proteasome pathway.